mechanism of protein import into the nucleus
Signed pathway graph from BioCarta. Organism: Homo sapiens.

NPC activates or gives rise to (+) NUTF2; Cargo/Importin-alpha/Ran/GDP/Importin-beta/NTF2; Ran/GTP; KPNB1; KPNA2
RanGAP/RanBP1/RanBP2 activates or gives rise to (+) Cargo/Importin-alpha/Ran/GDP/Importin-beta/NTF2
Cargo is released or formed from Cargo/Importin-alpha/Ran/GDP/Importin-beta/NTF2
Cargo/Importin-alpha is a complex of KPNA2, Cargo
Cargo/Importin-alpha/Ran/GTP/Importin-beta is a complex of Ran/GTP/Importin-beta, Cargo/Importin-alpha
Cargo/Importin-alpha/Ran/GTP/Importin-beta/NTF2 is a complex of NUTF2, Cargo/Importin-alpha/Ran/GTP/Importin-beta
Cargo/Importin-alpha/Ran/GTP/Importin-beta/NTF2 activates or gives rise to (+) GTP; Cargo/Importin-alpha/Ran/GDP/Importin-beta/NTF2
Cargo/Importin-alpha/Ran/GDP/Importin-beta/NTF2 activates or gives rise to (+) GTP
GTP activates or gives rise to (+) GTP; Cargo/Importin-alpha/Ran/GDP/Importin-beta/NTF2
GDP is released or formed from RCC1, Cargo/Importin-alpha/Ran/GDP/Importin-beta/NTF2
KPNA2 is released or formed from Cargo/Importin-alpha/Ran/GDP/Importin-beta/NTF2
RAN is released or formed from Cargo/Importin-alpha/Ran/GDP/Importin-beta/NTF2
Ran/GTP is a complex of RAN, GTP
KPNB1 is released or formed from Cargo/Importin-alpha/Ran/GDP/Importin-beta/NTF2
Ran/GTP/Importin-beta is a complex of KPNB1, Ran/GTP
NUTF2 is released or formed from Cargo/Importin-alpha/Ran/GDP/Importin-beta/NTF2

Genes (5): KPNA2, KPNB1, NUTF2, RAN, RCC1